EC 1.20.4, Acting on phosphorus or arsenic in donors, with disulfide as acceptor (SABIO-RK enzyme)
Class: Oxidoreductases > Acting on phosphorus or arsenic in donors > Acting on phosphorus or arsenic in donors, with disulfide as acceptor

Reactions measured:
- Reduced thioredoxin + Arsenate <-> H2O + Oxidized thioredoxin + Arsenite